Reaction: NAD+ + 12-Hydroxydodecanoic acid <-> NADH + H+ + 12-Oxododecanoic acid (SABIO-RK)
MetaNetX Reaction: MNXR133209
Rhea Reaction: 60983

Arabidopsis thaliana: alcohol dehydrogenase (EC 1.1.1.1).
  12-Hydroxydodecanoic acid + NAD+ => H+ + NADH + 12-Oxododecanoic acid; recombinant; pH 10, 25 °C; kcat/Km(12-Hydroxydodecanoic acid) 1167 M^-1 s^-1, kcat 5.583 s^-1, concentration(NAD+) 0.0024 M, Km(12-Hydroxydodecanoic acid) 0.0047 M
Branchiostoma lanceolatum: alcohol dehydrogenase (EC 1.1.1.1).
  NAD+ + 12-Hydroxydodecanoic acid => 12-Oxododecanoic acid + H+ + NADH; recombinant; pH 10, 25 °C; Km(12-Hydroxydodecanoic acid) 9e-05 M, kcat/Km(12-Hydroxydodecanoic acid) 1.267e+05 M^-1 s^-1, kcat 11.33 s^-1
Coturnix coturnix japonica: alcohol dehydrogenase (EC 1.1.1.1), ADH1 (P19631). Source: Characterization of Coturnix quail liver alcohol dehydrogenase enzymes (PMID 2789998).
  NAD+ + 12-Hydroxydodecanoic acid => 12-Oxododecanoic acid + NADH; tissue liver; rate law Michaelis-Menten; pH 10, 25 °C; concentration(NAD+) 0.0026 M, Km(12-Hydroxydodecanoic acid) 4e-05 M, kcat 1.45 s^-1, kcat/Km(12-Hydroxydodecanoic acid) 3.633e+04 M^-1 s^-1
Drosophila melanogaster: alcohol dehydrogenase (EC 1.1.1.1), Fdh (P46415). Source: Fundamental molecular differences between alcohol dehydrogenase classes (PMID 8197167).
  NAD+ + 12-Hydroxydodecanoic acid => NADH + H+ + 12-Oxododecanoic acid; pH 10; concentration(NAD+) 0.0024 M, kcat/Km(12-Hydroxydodecanoic acid) 3.5e+05 M^-1 s^-1, Km(12-Hydroxydodecanoic acid) 4e-05 M, kcat 14 s^-1
Equus caballus: alcohol dehydrogenase (EC 1.1.1.1), P00327. Source: Comparison of three classes of human liver alcohol dehydrogenase. Emphasis on different substrate binding pockets (PMID 2226453).
  12-Hydroxydodecanoic acid + NAD+ => NADH + H+ + 12-Oxododecanoic acid; tissue liver; pH 10, 25 °C; kcat/Km(12-Hydroxydodecanoic acid) 6833 M^-1 s^-1, kcat 1.833 s^-1, Km(12-Hydroxydodecanoic acid) 0.00027 M, concentration(NAD+) 0.0024 M
Homo sapiens: alcohol dehydrogenase (EC 1.1.1.1).
  12-Hydroxydodecanoic acid + NAD+ => NADH + H+ + 12-Oxododecanoic acid; rate law Inhibition; recombinant; pH 10, 25 °C; concentration(12-Hydroxydodecanoic acid) 2.5e-05 M, concentration(NAD+) 1e-05 M, Km(12-Hydroxydodecanoic acid) 0.0001 M, Ki(1,10-Phenanthroline) 0.0009 M, kcat 3.033 s^-1, concentration(1,10-Phenanthroline) 1e-05 to 0.02 M
  NAD+ + 12-Hydroxydodecanoic acid => H+ + NADH + 12-Oxododecanoic acid; rate law Michaelis-Menten; recombinant; pH 10, 25 °C; kcat 3.033 s^-1, Km(NAD+) 2.5e-05 M, concentration(12-Hydroxydodecanoic acid) 0.0004 M
  NAD+ + 12-Hydroxydodecanoic acid => NADH + H+ + 12-Oxododecanoic acid; rate law Michaelis-Menten; recombinant; pH 10, 25 °C; concentration(NAD+) 0.0024 M, kcat/Km(12-Hydroxydodecanoic acid) 3.033e+04 M^-1 s^-1, kcat 3.033 s^-1, Km(12-Hydroxydodecanoic acid) 0.0001 M
  NAD+ + 12-Hydroxydodecanoic acid => NADH + 12-Oxododecanoic acid + H+; recombinant; pH 10, 24 °C; Km(12-Hydroxydodecanoic acid) 6e-05 M, kcat/Km(12-Hydroxydodecanoic acid) 4.5e+04 M^-1 s^-1, kcat 2.667 s^-1, concentration(unknown compound) 0.001 to 0.005 mg/ml, concentration(NAD+) 0.0024 M
Homo sapiens: alcohol dehydrogenase (EC 1.1.1.1), ADH1B (P00325). Source: Identification and characterisation of two allelic forms of human alcohol dehydrogenase 2 (PMID 11964133).
  12-Hydroxydodecanoic acid + NAD+ => H+ + 12-Oxododecanoic acid + NADH; tissue leukocyte; recombinant; pH 7.5, 25 °C; kcat 0.025 s^-1, Km(12-Hydroxydodecanoic acid) 6.2e-05 M, kcat/Km(12-Hydroxydodecanoic acid) 400 M^-1 s^-1
  NAD+ + 12-Hydroxydodecanoic acid => NADH + H+ + 12-Oxododecanoic acid; tissue leukocyte; recombinant; pH 7.5, 25 °C; kcat/Km(12-Hydroxydodecanoic acid) 333.3 M^-1 s^-1, kcat 0.03 s^-1, Km(12-Hydroxydodecanoic acid) 9.1e-05 M
Homo sapiens: alcohol dehydrogenase (EC 1.1.1.1), ADH1B (P00325). Source: Comparison of three classes of human liver alcohol dehydrogenase. Emphasis on different substrate binding pockets (PMID 2226453).
  NAD+ + 12-Hydroxydodecanoic acid => H+ + NADH + 12-Oxododecanoic acid; tissue liver; pH 10, 25 °C; kcat 0.4667 s^-1, kcat/Km(12-Hydroxydodecanoic acid) 5500 M^-1 s^-1, Km(12-Hydroxydodecanoic acid) 8.5e-05 M, concentration(NAD+) 0.0024 M
Homo sapiens: alcohol dehydrogenase (EC 1.1.1.1), ADH1C (P00326). Source: Comparison of three classes of human liver alcohol dehydrogenase. Emphasis on different substrate binding pockets (PMID 2226453).
  NAD+ + 12-Hydroxydodecanoic acid => H+ + NADH + 12-Oxododecanoic acid; tissue liver; pH 10, 25 °C; kcat 2.667 s^-1, concentration(NAD+) 0.0024 M, Km(12-Hydroxydodecanoic acid) 6.6e-05 M, kcat/Km(12-Hydroxydodecanoic acid) 4e+04 M^-1 s^-1
Homo sapiens: alcohol dehydrogenase (EC 1.1.1.1), ADH4 (P08319). Source: Physical and enzymatic properties of a class II alcohol dehydrogenase isozyme of human liver: pi-ADH (PMID 6397223).
  NAD+ + 12-Hydroxydodecanoic acid => NADH + 12-Oxododecanoic acid + H+; tissue liver; pH 10, 25 °C; kcat 4 s^-1, Km(12-Hydroxydodecanoic acid) 0.00023 M, kcat/Km(12-Hydroxydodecanoic acid) 1.667e+04 M^-1 s^-1, concentration(NAD+) 0.0024 M
Homo sapiens: alcohol dehydrogenase (EC 1.1.1.1), ADH5 (P11766). Source: Hydrophobic anion activation of human liver chi chi alcohol dehydrogenase (PMID 2043614).
  12-Hydroxydodecanoic acid + NAD+ => 12-Oxododecanoic acid + NADH + H+; tissue liver; cofactor Zn2+; rate law Michaelis-Menten; pH 10, 25 °C; Km(12-Hydroxydodecanoic acid) 6e-05 M, concentration(NAD+) 0.0025 M, kcat/Km(12-Hydroxydodecanoic acid) 4.7e+04 M^-1 s^-1, kcat 2.783 s^-1
Homo sapiens: alcohol dehydrogenase (EC 1.1.1.1), ADH5 (P11766). Source: Comparison of three classes of human liver alcohol dehydrogenase. Emphasis on different substrate binding pockets (PMID 2226453).
  NAD+ + 12-Hydroxydodecanoic acid => H+ + 12-Oxododecanoic acid + NADH; tissue liver; pH 10, 25 °C; concentration(NAD+) 0.0024 M, kcat 2.833 s^-1, kcat/Km(12-Hydroxydodecanoic acid) 4.667e+04 M^-1 s^-1, Km(12-Hydroxydodecanoic acid) 6e-05 M
Homo sapiens: alcohol dehydrogenase (EC 1.1.1.1), ADH5 (P11766). Source: Organ-specific human alcohol dehydrogenase: Isolation and characterization of isozymes from testis (PMID 2936344).
  NAD+ + 12-Hydroxydodecanoic acid => 12-Oxododecanoic acid + NADH; tissue testis; pH 10, 25 °C; concentration(NAD+) 0.0024 M, Km(12-Hydroxydodecanoic acid) 5.6e-05 M, kcat 0.3333 s^-1
Homo sapiens: S-(hydroxymethyl)glutathione dehydrogenase (EC 1.1.1.284), ADH5 (P11766). Source: Mutation of Arg-115 of human class III alcohol dehydrogenase: a binding site required for formaldehyde dehydrogenase activity and fatty acid activation (PMID 8460164).
  12-Hydroxydodecanoic acid + NAD+ => 12-Oxododecanoic acid + NADH + H+; tissue liver; recombinant; pH 10; concentration(NAD+) 0.0024 M, kcat 6.167 s^-1, kcat/Km(12-Hydroxydodecanoic acid) 8.333e+04 M^-1 s^-1, Km(12-Hydroxydodecanoic acid) 7.4e-05 M
  12-Hydroxydodecanoic acid + NAD+ => H+ + NADH + 12-Oxododecanoic acid; tissue liver
  12-Hydroxydodecanoic acid + NAD+ => H+ + 12-Oxododecanoic acid + NADH; tissue liver
Mesocricetus auratus: alcohol dehydrogenase (EC 1.1.1.1). Source: Isolation and characterization of three alcohol dehydrogenase isozymes from Syrian golden hamsters (PMID 8730210).
  NAD+ + 12-Hydroxydodecanoic acid => 12-Oxododecanoic acid + NADH; tissue liver; rate law Michaelis-Menten; pH 10, 25 °C; concentration(NAD+) 0.0024 M, concentration(unknown compound) 1e-09 to 1e-08 M, Km(12-Hydroxydodecanoic acid) 2e-05 M, kcat/Km(12-Hydroxydodecanoic acid) 1.733e+05 M^-1 s^-1, kcat 2.767 s^-1
  12-Hydroxydodecanoic acid + NAD+ => NADH + 12-Oxododecanoic acid; tissue liver; rate law Michaelis-Menten; pH 10, 25 °C; kcat 2.2 s^-1, concentration(unknown compound) 1e-09 to 1e-08 M, kcat/Km(12-Hydroxydodecanoic acid) 4.333e+04 M^-1 s^-1, Km(12-Hydroxydodecanoic acid) 5e-05 M, concentration(NAD+) 0.0024 M
  12-Hydroxydodecanoic acid + NAD+ => NADH + 12-Oxododecanoic acid; tissue testis; rate law Michaelis-Menten; pH 10, 25 °C; Km(12-Hydroxydodecanoic acid) 5e-05 M, concentration(NAD+) 0.0024 M, kcat/Km(12-Hydroxydodecanoic acid) 2.067e+04 M^-1 s^-1, kcat 1.033 s^-1, concentration(unknown compound) 1e-09 to 1e-08 M
Rattus norvegicus: alcohol dehydrogenase (EC 1.1.1.1), Adh1 (P06757). Source: Characterization of three isoenzymes of rat alcohol dehydrogenase. Tissue distribution and physical and enzymatic properties (PMID 3816781).
  NAD+ + 12-Hydroxydodecanoic acid => NADH + 12-Oxododecanoic acid; tissue stomach; rate law Michaelis-Menten; pH 10, 25 °C; kcat/Km(12-Hydroxydodecanoic acid) 1.433e+04 M^-1 s^-1, kcat 20 s^-1, Km(12-Hydroxydodecanoic acid) 0.0014 M
Rattus norvegicus: alcohol dehydrogenase (EC 1.1.1.1), Adh5 (P12711). Source: Characterization of three isoenzymes of rat alcohol dehydrogenase. Tissue distribution and physical and enzymatic properties (PMID 3816781).
  12-Hydroxydodecanoic acid + NAD+ => NADH + 12-Oxododecanoic acid; tissue liver; rate law Michaelis-Menten; pH 10, 25 °C; kcat/Km(12-Hydroxydodecanoic acid) 3.833e+04 M^-1 s^-1, kcat 3.833 s^-1, Km(12-Hydroxydodecanoic acid) 0.0001 M
  12-Hydroxydodecanoic acid + NAD+ => 12-Oxododecanoic acid + NADH; rate law Michaelis-Menten; pH 10, 25 °C; kcat/Km(12-Hydroxydodecanoic acid) 9.667e+04 M^-1 s^-1, Km(12-Hydroxydodecanoic acid) 1.3e-05 M, kcat 1.267 s^-1